Curated chemical-gene interactions, Comparative Toxicogenomics Database
Organism: Mus musculus

Interactions in context:
- [lead acetate results in increased abundance of Lead] promotes the reaction [[Microplastics results in increased abundance of [Polyvinyl Chloride co-treated with the compound]] which results in decreased expression of CAT protein] (PMID 38180308)
- [[Microplastics results in increased abundance of [Polyvinyl Chloride co-treated with the compound]] co-treated with [lead acetate results in increased abundance of Lead]] results in decreased expression of CAT protein (PMID 38180308)
- [Microplastics results in increased abundance of [Polyvinyl Chloride co-treated with the compound]] promotes the reaction [[lead acetate results in increased abundance of Lead] which results in decreased expression of CAT protein] (PMID 38180308)
- [Microplastics results in increased abundance of [Polyvinyl Chloride co-treated with the compound]] which results in decreased expression of CAT protein (PMID 38180308)
- [[Microplastics results in increased abundance of [Polyvinyl Chloride co-treated with the compound]] co-treated with [lead acetate results in increased abundance of Lead]] results in increased expression of GPT protein (PMID 38180308)
- [[Microplastics results in increased abundance of [Polyvinyl Chloride co-treated with the compound]] co-treated with [lead acetate results in increased abundance of Lead]] results in decreased expression of HMOX1 mRNA (PMID 38180308)
- [[Microplastics results in increased abundance of [Polyvinyl Chloride co-treated with the compound]] co-treated with [lead acetate results in increased abundance of Lead]] results in decreased expression of HMOX1 protein (PMID 38180308)
- [Microplastics results in increased abundance of [Polyvinyl Chloride co-treated with the compound]] promotes the reaction [[lead acetate results in increased abundance of Lead] which results in decreased expression of HMOX1 mRNA] (PMID 38180308)
- [Microplastics results in increased abundance of [Polyvinyl Chloride co-treated with the compound]] promotes the reaction [[lead acetate results in increased abundance of Lead] which results in decreased expression of HMOX1 protein] (PMID 38180308)
- the compound analog promotes the reaction [Lipopolysaccharides results in increased secretion of IL1B protein] (PMID 10602080)
- [[Microplastics results in increased abundance of [Polyvinyl Chloride co-treated with the compound]] co-treated with [lead acetate results in increased abundance of Lead]] results in increased expression of IL6 protein (PMID 38180308)
- the compound analog inhibits the reaction [Lipopolysaccharides results in increased secretion of IL6 protein] (PMID 10602080)
- [[Microplastics results in increased abundance of [Polyvinyl Chloride co-treated with the compound]] co-treated with [lead acetate results in increased abundance of Lead]] results in increased expression of KEAP1 mRNA (PMID 38180308)
- [[Microplastics results in increased abundance of [Polyvinyl Chloride co-treated with the compound]] co-treated with [lead acetate results in increased abundance of Lead]] results in increased expression of KEAP1 protein (PMID 38180308)
- [Microplastics results in increased abundance of [Polyvinyl Chloride co-treated with the compound]] promotes the reaction [[lead acetate results in increased abundance of Lead] which results in increased expression of KEAP1 mRNA] (PMID 38180308)
- [Microplastics results in increased abundance of [Polyvinyl Chloride co-treated with the compound]] promotes the reaction [[lead acetate results in increased abundance of Lead] which results in increased expression of KEAP1 protein] (PMID 38180308)
- [[Microplastics results in increased abundance of [Polyvinyl Chloride co-treated with the compound]] co-treated with [lead acetate results in increased abundance of Lead]] results in decreased expression of NFE2L2 protein (PMID 38180308)
- [[Microplastics results in increased abundance of [Polyvinyl Chloride co-treated with the compound]] co-treated with [lead acetate results in increased abundance of Lead]] results in increased expression of NFE2L2 mRNA (PMID 38180308)
- [Microplastics results in increased abundance of [Polyvinyl Chloride co-treated with the compound]] promotes the reaction [[lead acetate results in increased abundance of Lead] which results in increased expression of NFE2L2 mRNA] (PMID 38180308)
- [[Microplastics results in increased abundance of [Polyvinyl Chloride co-treated with the compound]] co-treated with [lead acetate results in increased abundance of Lead]] results in increased phosphorylation of RELA protein (PMID 38180308)
- [Microplastics results in increased abundance of [Polyvinyl Chloride co-treated with the compound]] promotes the reaction [[lead acetate results in increased abundance of Lead] which results in increased phosphorylation of RELA protein] (PMID 38180308)
- [[Microplastics results in increased abundance of [Polyvinyl Chloride co-treated with the compound]] co-treated with [lead acetate results in increased abundance of Lead]] results in increased expression of TNF protein (PMID 38180308)
- the compound analog inhibits the reaction [Lipopolysaccharides results in increased secretion of TNF protein] (PMID 10602080)

Effects on cell and tissue processes:
- [[Microplastics results in increased abundance of [Polyvinyl Chloride co-treated with the compound]] co-treated with [lead acetate results in increased abundance of Lead]] results in increased apoptotic chromosome condensation, in Hepatocytes (PMID 38180308)
- [[Microplastics results in increased abundance of [Polyvinyl Chloride co-treated with the compound]] co-treated with [lead acetate results in increased abundance of Lead]] results in increased detection of oxidative stress, in Liver (PMID 38180308)
- [[[Microplastics results in increased abundance of [Polyvinyl Chloride co-treated with the compound]] co-treated with [lead acetate results in increased abundance of Lead]] results in increased detection of oxidative stress] which results in increased abundance of Malondialdehyde, in Liver (PMID 38180308)
- [Microplastics results in increased abundance of [Polyvinyl Chloride co-treated with the compound]] promotes the reaction [[[lead acetate results in increased abundance of Lead] which results in increased detection of oxidative stress] which results in increased abundance of Malondialdehyde], in Liver (PMID 38180308)
- [Microplastics results in increased abundance of [the compound co-treated with Polyvinyl Chloride]] which results in increased leukocyte migration involved in inflammatory response, in Liver (PMID 38180308)
- [[Microplastics results in increased abundance of [Polyvinyl Chloride co-treated with the compound]] co-treated with [lead acetate results in increased abundance of Lead]] results in increased leukocyte migration involved in inflammatory response, in Liver (PMID 38180308)
- [[Microplastics results in increased abundance of [Polyvinyl Chloride co-treated with the compound]] co-treated with [lead acetate results in increased abundance of Lead]] affects lipid metabolic process, in Serum (PMID 38180308)
- [[[Microplastics results in increased abundance of [Polyvinyl Chloride co-treated with the compound]] co-treated with [lead acetate results in increased abundance of Lead]] affects lipid metabolic process] which results in increased abundance of Cholesterol, LDL, in Serum (PMID 38180308)
- [Microplastics results in increased abundance of [the compound co-treated with Polyvinyl Chloride]] which results in increased necrotic cell death, in Hepatocytes (PMID 38180308)
- [[Microplastics results in increased abundance of [Polyvinyl Chloride co-treated with the compound]] co-treated with [lead acetate results in increased abundance of Lead]] results in increased vacuole organization, in Liver (PMID 38180308)
- [[Microplastics results in increased abundance of [Polyvinyl Chloride co-treated with the compound]] co-treated with [lead acetate results in increased abundance of Lead]] results in increased vacuole organization, in Pancreas, Epithelial Cells (PMID 38180308)

Compound: Polyethylene (MeSH D020959)
